Regulon: BglR3 regulon
Species: Caulobacter segnis ATCC 21756
Database: RegPrecise 3
Biological process: Beta-glucosides utilization
Effector: Beta-glucoside; Glucose
Regulator family: LacI
Regulator locus tag: Cseg_3095
Regulog: BglR3 - Caulobacterales
Regulator type: Transcription factor
Size: 2 genes in 2 operons
Method: comparative genomics reconstruction; positions are relative to the first gene's start codon

Regulated operons:
Operon bglT
  Site: GCGCGGCGACGTCGTAGATC at -252 (score 6.1)
  bglT (Cseg_3094): Putative beta-glucoside permease, MFS superfamily
Operon bglR3
  Site: GATCTACGACGTCGCCGCGC at 14 (score 6.1)
  bglR3 (Cseg_3095): Transcriptional regulator of beta-glucoside utilization, LacI family
